Organism: Mus musculus
Source: miRTarBase
Content: experimentally tested microRNA to target interactions; genes are those of the organism named

Weak evidence from HITS-CLIP聽, PMID 24038734 (1):
Tnfrsf10b

microRNA: hsa-miR-4475
